Intracellular demand in Escherichia coli BL21(DE3)
Subsystem of iECD_1391, a genome-scale metabolic model of Escherichia coli BL21(DE3). It holds 7 reactions.

Boundary reactions, cytosol, leaves the system: P-Cresol; 5'-deoxyribose; Aminoacetaldehyde; S-Adenosyl-4-methylthio-2-oxobutanoate; (2R,4S)-2-methyl-2,3,3,4-tetrahydroxytetrahydrofuran; Oxamate.
Boundary reactions, periplasm, leaves the system: 2 3 2'3' Tetrakis beta hydroxymyristoyl D glucosaminyl 1 6 beta D glucosamine 1 4' bisphosphate.